# NR3C1/STAT5A
Type: complex
Organism: Homo sapiens
Identifier: SIGNOR-C84
Members: NR3C1, STAT5A

Curated causal relations that act on it:
1. NR3C1 (Glucocorticoid receptor) is a component of NR3C1/STAT5A (complex).
  Evidence (PMID 8878484; Homo sapiens): We show here that the glucocorticoid receptor can act as a transcriptional co-activator for stat5 and enhance stat5-dependent transcription. Stat5 forms a complex with the gluco-corticoid receptor which binds to dna independently of the gre. This complex formation between stat5 and the glucocorticoid receptor diminishes the glucocorticoid response of a gre-con-taining promoter.
2. STAT5A (Signal transducer and activator of transcription 5A) is a component of NR3C1/STAT5A (complex).
  Evidence (PMID 8878484; Homo sapiens): We show here that the glucocorticoid receptor can act as a transcriptional co-activator for stat5 and enhance stat5-dependent transcription. Stat5 forms a complex with the gluco-corticoid receptor which binds to dna independently of the gre. This complex formation between stat5 and the glucocorticoid receptor diminishes the glucocorticoid response of a gre-con-taining promoter.